son (ZFIN:ZDB-GENE-161028-1)
GO-CAM causal activity model. Organism: Danio rerio.

Annotated activities:
- sonb acts causally upstream of or within head development [mutant phenotype: PMID 27545680]